MNXR165563: [myosin-light-chain] phosphatase

Reaction: L-seryl-[myosin light chain] (MNXM1090689) + phosphate (MNXM9) = O-phospho-L-seryl-[myosin light chain] (MNXM1090690) + H2O (WATER)
Not balanced or not checked.
EC numbers: 3.1.3.53 ([myosin-light-chain] phosphatase)

The same reaction in each source database:
- Rhea 12849: O-phospho-L-seryl-[myosin light chain] + H2O = L-seryl-[myosin light chain] + phosphate
